A KEGG ortholog group

Name of this ortholog: calcium channel YVC1
KEGG ortholog K28613
Symbol: YVC1, TRPY
